EC 1.3.5.2, dihydroorotate dehydrogenase (quinone) (SABIO-RK enzyme)
Other names: (S)-dihydroorotate:quinone oxidoreductase; dihydroorotate:ubiquinone oxidoreductase; (S)-dihydroorotate:(acceptor) oxidoreductase; (S)-dihydroorotate:acceptor oxidoreductase; DHOdehase (ambiguous); DHOD (ambiguous); DHODase (ambiguous); DHODH
Class: Oxidoreductases > Acting on the CH-CH group of donors > With a quinone or related compound as acceptor

Reactions measured:
- O2 + L-Dihydroorotate <-> H2O2 + Orotate
- L-Dihydroorotate + Acceptor <-> Orotate + Reduced acceptor
- Fumarate + L-Dihydroorotate <-> Succinate + Orotate
- L-Dihydroorotate + Ubiquinone <-> Orotate + Ubiquinol
- L-Dihydroorotate + Decylubiquinone <-> Orotate + Decylubiquinol
- L-Dihydroorotate + 2,6-Dichloroindophenol <-> Orotate + Reduced 2,6-dichlorophenolindophenol
- L-Dihydroorotate + Menadione <-> Orotate + Menadiol
- Ubiquinone + L-Dihydroorotate 6'-methylester <-> Ubiquinol + Orotate 6'-methylester
- Ubiquinone + Benzyl-S-dihydroorotate <-> Ubiquinol + Benzyl-S-orotate
- Ubiquinone + Methyl-S-dihydroorotate <-> Ubiquinol + Methyl-S-orotate
- L-Dihydroorotate + Oxidized DHOD <-> Reduced DHOD-orotate complex
- Reduced DHOD-orotate complex <-> Orotate + Reduced DHOD
- L-Dihydroorotate + Reduced DHOD <-> Reduced DHOD-L-dihydroorotate complex
- Orotate + Menadione + Reduced DHOD <-> Oxidized DHOD-orotate-menadiol complex
- Menadione + Reduced DHOD <-> Oxidized DHOD-menadiol complex
- O2 + Reduced DHOD <-> H2O2 + Oxidized DHOD
- O2 + Orotate + Reduced DHOD <-> H2O2 + Oxidized DHOD-orotate complex
- Hexacyanoferrate(III) + Reduced DHOD <-> Hexacyanoferrate(II) + Oxidized DHOD complex
- Orotate + Hexacyanoferrate(III) + Reduced DHOD <-> Hexacyanoferrate(II) + Oxidized DHOD-orotate complex